HECTD4
Type: protein
Organism: Homo sapiens
Identifier: Q9Y4D8
Protein name: Probable E3 ubiquitin-protein ligase HECTD4

Targets:
- HECTD4 destabilizes AR by ubiquitination. PMID 32814769
- HECTD4 destabilizes MYC by ubiquitination. PMID 32814769